# (-)-Apoglaziovine
KEGG compound C09340

## Properties
  Formula: C18H19NO3
  Exact mass: 297.1365
  Mol weight: 297.35

## Classification
  Phytochemical compounds > Alkaloids > Alkaloids derived from tyrosine > Isoquinoline alkaloids

## Cross-references
  CAS: 2128-77-0
  PubChem: 11531
  ChEBI: 77
  KNApSAcK: C00001808
  J-GLOBAL: J2.769.719D
